Zinc homeostasis
Organism: Homo sapiens. WikiPathways WP3529.
Classified as: neuron; type B pancreatic cell; homeostasis pathway; mammary gland epithelial cell

Zinc is a transition metal and catalytic cofactor involved in many biological processes such as proliferation, development and differentiation, regulation of DNA synthesis, genomic stability, cell activation, RNA transcription, immune function. Zinc homeostasis in cells is ensured by various protein families including zinc transporters, zinc-binding proteins (Metallothioneins, MTs), transcription factors (MTF1-2). ZnT (1-10) transporters are responsible of zinc efflux and are assigned to the SLC30A family while ZIP (1-14) transporters are responsible for the influx of zinc into the cytoplasm and are assigned to the SLC39A family. Zn2+ enters into the cell by the ZIP transporters, and once inside the cell is available to bind metalloproteins (MT) which deliver to ZnT, or the zinc can bind directly to ZnTs and then deliver in the organelles / vesicles or lead outside the cell. Elevated zinc levels have been reported in different tumor tissue, such as breast and lung cancer.

Interactions:
- Zn2+ -> Zn2+ (promoted by (SLC39A9, SLC39A10, SLC39A12, SLC39A8, SLC39A5, SLC39A4, SLC39A3, SLC39A2, SLC39A1, SLC39A14, SLC39A6))
- Zn2+ + SLC30A10 -> Zn2+ [vesicle] (dashed line)
- Zn2+ -> (MT1A, MT1B, MT1E, MT1F, MT1G, MT1H, MT1M, MT1X, MT2A, MT3, MT1L, MT4)
- SLC30A3 => vesicle
- Zn2+ -> Zn2+ [vesicle] (dashed line)
- Zn2+ -> Zn2+ [vesicle] (promoted by SLC30A2; dashed line)
- Zn2+ -> Zn2+ [vesicle] (promoted by SLC30A4; dashed line)
- vesicle -> Zn2+ (promoted by SLC39A8 [vesicle])
- Zn2+ is required for MTF1
- MTF1 binds MREs [endoplasmic reticulum]
- MREs [endoplasmic reticulum] drives transcription or translation of MTs [endoplasmic reticulum]
- MTs [endoplasmic reticulum] => (MT1A, MT1B, MT1E, MT1F, MT1G, MT1H, MT1M, MT1X, MT2A, MT3, MT1L, MT4)
- Zn2+ -> Zn2+ [nucleus] (promoted by SLC30A9; dashed line)
- Zn2+ [golgi apparatus] -> Zn2+ (promoted by SLC39A9 [golgi apparatus])
- Zn2+ [golgi apparatus] -> Zn2+ (promoted by SLC39A11 [golgi apparatus])
- Zn2+ [golgi apparatus] -> Zn2+ (promoted by SLC39A13)
- SLC30A8 -> vesicle
- Zn2+ -> Zn2+ [vesicle] + Zinc efflux in the extracellular space or into intracellular compartments by ZnT (1-10) transporters belonging to SLC30A family. + Zinc influx into the cytoplasm by ZIP (1-14) transporters, belonging to SLC39A family. (dashed line)
- Zn2+ -> Zn2+ [golgi apparatus] (promoted by SLC30A4; dashed line)
- Zn2+ -> Zn2+ [endoplasmic reticulum] (promoted by SLC30A1; dashed line)
- Zn2+ -> Zn2+ [golgi apparatus] (promoted by SLC30A7; dashed line)
- Zn2+ -> Zn2+ (promoted by SLC30A6; dashed line)
- Zn2+ [endoplasmic reticulum] -> Zn2+ (promoted by SLC39A7)
- Zn2+ -> Zn2+ (promoted by SLC30A5; dashed line)
- Zn2+ -> Zn2+ (promoted by SLC30A1; dashed line)

Genes and proteins (37): MTF1, SLC30A1, SLC39A13, SLC39A9, SLC39A10, SLC39A12, SLC39A8, SLC39A5, SLC39A4, SLC39A3, SLC39A2, SLC39A1, MT1A, MT1B, MT1E, MT1F, MT1G, MT1H, MT1M, MT1X, MT2A, MT3, MT1L, MT4, SLC39A7, SLC39A11, SLC30A9, SLC30A4, SLC30A10, SLC30A3, SLC30A2, SLC39A14, SLC30A5, SLC30A7, SLC30A6, SLC39A6, SLC30A8

Metabolites: Zn2+

Diagram labels: Early endosomes; Synaptic vesicles (neurons); Endosomes / lysosomes; Insulin granules (pancreatic beta cells); Secretory vesicles (mammary epithelial cells); MTs
Notes on components:
- MTF1: Metal-response element-binding transcription factor-1 (MTF-1) functions as a cellular zinc sensor which coordinates the expression of genes involved in zinc homeostasis.
- SLC39A1: SLC39A1 (ZIP1) transporter is responsible for the influx of zinc into the cytoplasm
- MT1A: zinc is chelated by cytoplasmic proteins, such as MTs
- SLC30A1: SLC30A1 (ZnT1) transporter is responsible of zinc efflux
- MT1B: zinc is chelated by cytoplasmic proteins, such as MTs
- MT1E: zinc is chelated by cytoplasmic proteins, such as MTs
- MT1F: zinc is chelated by cytoplasmic proteins, such as MTs
- MT1G: zinc is chelated by cytoplasmic proteins, such as MTs
- MT1H: zinc is chelated by cytoplasmic proteins, such as MTs
- MT1M: zinc is chelated by cytoplasmic proteins, such as MTs
- MT1X: zinc is chelated by cytoplasmic proteins, such as MTs
- MT2A: zinc is chelated by cytoplasmic proteins, such as MTs
- MT3: zinc is chelated by cytoplasmic proteins, such as MTs
- MT1L: zinc is chelated by cytoplasmic proteins, such as MTs
- MT4: zinc is chelated by cytoplasmic proteins, such as MTs
Literature for components:
- MTF1: PMID 22057392, 11831458, 22289350
- SLC30A9: PMID 17344318
References:
- (2007) Role of GAC63 in transcriptional activation mediated by beta-catenin. Chen YH; Yang CK; Xia M; Ou CY; Stallcup MR. PMID 17344318
- Kambe T et al. (2014) Current understanding of ZIP and ZnT zinc transporters in human health and diseases. Cell Mol Life Sci.. PMID 24710731
- Huang L et al. (2013) The SLC30 family of zinc transporters - a review of current understanding of their biological and pathophysiological roles . PMID 23506888
- Miles AT et al. (2000) Induction, regulation, degradation, and biological significance of mammalian metallothioneins Crit Rev Biochem Mol Biol. 2000;35(1):35-70.. PMID 10755665
- (2012) A conserved cysteine cluster, essential for transcriptional activity, mediates homodimerization of human metal-responsive transcription factor-1 (MTF-1). . PMID 22057392
- Gumulec J et al. (2014) Metallothionein - immunohistochemical cancer biomarker: a meta-analysis. PLoS One. PMID 24416395
- Gumulec J et al. (2014) Metallothionein - immunohistochemical cancer biomarker: a meta-analysis. PLoS One. 2014 Jan 8;9(1):e85346. PMID 24416395
- (2012) The taste of heavy metals: gene regulation by MTF-1 . PMID 22289350
- Miles AT et al. (2000) Induction, regulation, degradation, and biological significance of mammalian metallothioneins. Crit Rev Biochem Mol Biol. PMID 10755665
- Jeong J et al. (2013) The SLC39 family of zinc transporters Mol Aspects Med. 2013. PMID 23506894
- (2001) Cellular zinc sensors: MTF-1 regulation of gene expression . PMID 11831458